The Integral Membrane Protein, DUF1129 (DUF1129) Family (TC 9.B.182)
============================================================

Transporter Classification Database family. Class 9: Incompletely Characterized Transport Systems; subclass 9.B: Putative transport proteins. 7 transport systems.

9.B.182.1.1  Uncharacterized protein of 273 aas and 4 TMSs in a 2 + 2 arrangement at the C-terminus of the protein. This protein belongs to the DUF1129 family.
  Example: DUF1129 protein of Lactobacillus casei [Firmicutes]
  Protein: Q03CJ3 - Uncharacterized membrane-bound protein conserved in bacteria - Lactobacillus casei (strain ATCC 334) - 4 TMS

9.B.182.1.2  Uncharacterized protein of 228 aas and 4 C-terminal TMSs; DUF1129 family
  Example: UP of Oceanobacillus picturae [Firmicutes]
  Protein: W9ANA0 - Uncharacterized protein - Oceanobacillus picturae - 4 TMS

9.B.182.1.3  Uncharacterized protein of 277 aas and 4 C-terminal TMSs
  Example: UP of Weissella thailandensis [Firmicutes]
  Protein: G0UI57 - Integral membrane protein - Weissella thailandensis fsh4-2 - 6 TMS

9.B.182.1.4  Uncharacterized protein of 197 aas and 4 TMSs.
  Example: UP of Exiguobacterium antarcticum [Firmicutes]
  Protein: K0ACJ7 - Uncharacterized protein - Exiguobacterium antarcticum (strain B7) - 4 TMS

9.B.182.1.5  Unchracterized protein of 274 aas and 6 C-terminal TMSs
  Example: UP of Streptococcus gallolyticus [Firmicutes]
  Protein: F5WWB5 - Predicted membrane protein - Streptococcus gallolyticus (strain ATCC 43143 / F-1867) - 6 TMS

9.B.182.1.6  Uncharacterized protein of 255 aas and 6 C-terminal TMSs
  Example: UP of Bacillus cereus [Firmicutes]
  Protein: R8RPP1 - Uncharacterized protein - Bacillus cereus HuB4-4 - 6 TMS

9.B.182.1.7  Uncharacterized protein of 262 aas and 6 C-terminal TMSs
  Example: UP of Lactobacillus casei
  Protein: K0N7U5 - Uncharacterized protein - Lactobacillus casei W56 - 6 TMS